A drug

## Properties
Formula: C5H11NO2S
Exact mass: 148.0625
Mol weight: 149.21

## Efficacy
Radioactive agent

This drug is Methionine C 11.
KEGG drug D04984
Also called: Carbon-11 methionine

## Classification
Anatomical Therapeutic Chemical (ATC) classification > V VARIOUS > V09 DIAGNOSTIC RADIOPHARMACEUTICALS > V09I TUMOUR DETECTION > V09IX Other diagnostic radiopharmaceuticals for tumour detection > V09IX13 Methionine (11C)

## Comment
ATC code: V09IX13

## Cross-references
CAS: 58576-49-1
PubChem: 47206714
LigandBox: D04984
